Terpenoid biosynthesis in Ganoderma lucidum (Ling zhi medicinal fungus) (Bracket fungus)

Class: Secondary metabolite biosynthesis

Member: Cytochrome P450 monooxygenase CYP512U6, gene CYP512U6, UniProt A0A346B546, EC 1.-.-.-
  ganoderate DM + reduced [NADPH--hemoprotein reductase] + O2 => hainanate A + oxidized [NADPH--hemoprotein reductase] + H2O + H(+) [RHEA:68732] PMID:30077898
  ganoderate TR + reduced [NADPH--hemoprotein reductase] + O2 => ganoderate Jc + oxidized [NADPH--hemoprotein reductase] + H2O + H(+) [RHEA:68736] PMID:30077898
  Cofactors: heme
  Location: Membrane; Single-pass membrane protein
  Evidence for the pathway: experimental (PMID:30077898)
Member: Ganoderic acid synthetase CYP5150L8, gene CYP5150L8, UniProt A0A2R4SBW0, EC 1.-.-.-
  lanosterol + reduced [NADPH--hemoprotein reductase] + O2 => 26-hydroxylanosterol + oxidized [NADPH--hemoprotein reductase] + H2O + H(+) [RHEA:68720] PMID:29476632
  26-hydroxylanosterol + reduced [NADPH--hemoprotein reductase] + O2 => 26-oxolanosterol + oxidized [NADPH--hemoprotein reductase] + 2 H2O + H(+) [RHEA:68724] PMID:29476632
  26-oxolanosterol + reduced [NADPH--hemoprotein reductase] + O2 => 3beta-hydroxy-lanosta-8, 24-dien-26-oate + oxidized [NADPH--hemoprotein reductase] + H2O + 2 H(+) [RHEA:68728] PMID:29476632
  Cofactors: heme
  Location: Membrane; Single-pass membrane protein
  Evidence for the pathway: experimental (PMID:29476632, PMID:31449331)
